Ortholog: large subunit ribosomal protein L29
KEGG ortholog K02904
Symbol: RP-L29, rpmC

Pathways:
- Ribosome (map03010)

Functional classification:
- KEGG Orthology (KO) > Brite Hierarchies > Protein families: genetic information processing > Ribosome
- Ribosome > Ribosomal proteins > Mitochondria/ Chloroplast > Large subunit
- Ribosome > Ribosomal proteins > Bacteria > Large subunit
- Ribosome > Ribosomal proteins > Archaea > Large subunit
- Ribosomal proteins [br01610.html] > Ribosomal proteins in prokaryotes and eukaryotes

Genes in model organisms:
- Arabidopsis thaliana (thale cress): AT5G65220
- Escherichia coli K-12 MG1655: rpmC
- Bacillus subtilis subsp. subtilis 168: rpmC
- Oryza sativa japonica (Japanese rice): 4330763
- Mycobacterium tuberculosis H37Rv: rpmC
- Pseudomonas aeruginosa PAO1: rpmC
- Synechocystis sp. PCC 6803: rpl29

Cross-references:
- COG: COG0255
- GO: 0022625

References:
- Arnold RJ and Reilly JP. Observation of Escherichia coli ribosomal proteins and their posttranslational modifications by mass spectrometry. Anal Biochem 269:105-12 (1999) doi:10.1006/abio.1998.3077
